Regulon: L20_leader regulon
Species: Oceanobacillus iheyensis HTE831
Database: RegPrecise 3
Biological process: Ribosome biogenesis
Regulator family: RF00558
Regulog: L20_leader - Bacillales
Regulator type: RNA regulatory element
Size: 3 genes in 1 operons
Method: comparative genomics reconstruction; positions are relative to the first gene's start codon

Regulated operons:
Operon infC-rpmI-rplT
  Element: CTAAGACAAGTAGAA... at -197 (score 80)
  infC (OB2152): Translation initiation factor 3
  rpmI (OB2151): LSU ribosomal protein L35p
  rplT (OB2150): LSU ribosomal protein L20p
